Reaction catalysed:
- 2-carboxy-1,4-naphthoquinone + phytyl diphosphate + H(+) = demethylphylloquinone + CO2 + diphosphate
Rhea reactions: 2-carboxy-1,4-naphthoquinone + phytyl diphosphate + H(+) = demethylphylloquinone + CO2 + diphosphate (RHEA:47740)
Pathways recorded on its proteins:
- Cofactor biosynthesis; phylloquinone biosynthesis (1)

Swiss-Prot proteins (2 in 2 organisms):
- Arabidopsis thaliana (Mouse-ear cress): ABC4 (Q0WUA3)
- Synechocystis sp. (strain ATCC 27184 / PCC 6803 / Kazusa): menA (P73962)

This is EC 2.5.1.130, 2-carboxy-1,4-naphthoquinone phytyltransferase.
Other names: 1,4-diketo-2-naphthoate phytyltransferase; 1,4-dioxo-2-naphthoate phytyltransferase
Class: Transferases (EC 2.-.-.-) > Transferring alkyl or aryl groups, other than methyl groups (EC 2.5.-.-) > Transferring alkyl or aryl groups, other than methyl groups (EC 2.5.1.-)
Comments:
- This enzyme, founds in plant and cyanobacteria, catalyzes a step in the synthesis of phylloquinone (vitamin K1), an electron carrier associated with photosystem I.
- The enzyme catalyzes the transfer of the phytyl chain synthesized by EC 1.3.1.83 to 2-carboxy-1,4-naphthoquinone.
